Hypoxia-inducible factor-1 (HIF-1) signaling pathway
Lasting effects of general anesthetics on the brain in the young and elderly: “mixed picture” of neurotoxicity, neuroprotection and cognitive impairment. Lingzhi Wu, et al. J Anesth. 2019;33(2):321-335. PMC6443620, Fig. 3

The hypoxia-inducible factor-1 (HIF-1) signaling pathway. Volatile anesthetics has been shown to activate or suppress HIF-1 system. HIF-1 is a heterodimer that consists of HIF-1α (120 kDa) and HIF-1β (91–94 kDa), HIF1β is expressed constitutively in all cells and remains stable regardless of oxygen tension. At normoxia conditions, HIF-1α combines with the tumor-suppressor Von Hippel–Lindau (VHL) protein through a hydroxylated proline residue and is then hydroxylated by prolyl-4-hydroxylases (PHD) in the cytoplasm, and this interaction causes HIF-1α to be ubiquitinated and to be targeted by proteasome-mediated protein degradation. Under hypoxic conditions, oxygen deficiency inhibits the activity of prolyl hydroxylases and leads to the accumulation of HIF-1α. Production of HIF-1α is controlled by PI-3K/AKT/mTOR pathway and partially influenced by MAPK pathway, phophorylation of AKT and mTOR leads to translation of HIF-1α. HIF-1α is translocated into the cell nuclear and together with HIF-1β bind to hypoxia-response elements (HREs). A broad range of protective pathways is activated, which regulate several aspects of cellular activities, such as angiogenesis, erythropoiesis, cell proliferation, cell survival and energy metabolism. AKT protein kinase B, HIF-1 hypoxia-inducible factor-1, MAPK mitogen-activated protein kinase, mTOR mammalian target of rapamycin, PI-3K phosphatidylinositide 3-kinases

Possible Homo sapiens genes, matched automatically to the figure's text: PTEN, MTOR, EIF4B, VHL, EPO
